A KEGG ortholog group

## Pathways
- RNA polymerase (map03020)

## Diseases
- Hypomyelinating leukodystrophy (H00679)
- Acrofacial dysostosis (H01376)

## Functional classification
- KEGG Orthology (KO) > Brite Hierarchies > Protein families: genetic information processing > Transcription machinery
- Enzymes > 2. Transferases > 2.7  Transferring phosphorus-containing groups > 2.7.7  Nucleotidyltransferases > 2.7.7.6  DNA-directed RNA polymerase
- Transcription machinery > Eukaryotic type > RNA polymerase I system > RNA polymerase I > Core subunits
- RNA polymerases [br01611.html] > RNA polymerases in prokaryotes and eukaryotes

This ortholog is DNA-directed RNA polymerase I subunit RPA1.
KEGG ortholog K02999
Symbol: RPA1, POLR1A
EC: 2.7.7.6

## Genes in model organisms
- Homo sapiens (human): POLR1A
- Mus musculus (house mouse): Polr1a
- Drosophila melanogaster (fruit fly): Polr1A
- Caenorhabditis elegans (nematode): rpoa-1
- Saccharomyces cerevisiae (budding yeast): RPA190
- Arabidopsis thaliana (thale cress): NRPA1
- Rattus norvegicus (rat): Polr1a
- Danio rerio (zebrafish): polr1a
- Schizosaccharomyces pombe (fission yeast): nuc1
- Oryza sativa japonica (Japanese rice): 9270399

## Cross-references
- GO: 0003899

## References
- Werner M et al. Structure-function analysis of RNA polymerases I and III. Curr Opin Struct Biol 19:740-5 (2009) doi:10.1016/j.sbi.2009.10.005
- Kuhn CD et al. Functional architecture of RNA polymerase I. Cell 131:1260-72 (2007) doi:10.1016/j.cell.2007.10.051
